protein disulfide oxidoreductase (EC 1.8.4.-): catalytic mechanism

DsbB isolated from Escherichia coli is able to create disulfide bonds de novo. It forms a complex with DsbA and overall there is a net formation of a disulfide bridge in DsbA and a quinone cofactor is reduced in DsbB. The quinone can either be ubiquinone (under aerobic conditions) or menaquinone (under anaerobic conditions). DsbA is a periplasmic dithiol oxidase and it is the primary disulfide bond donor in the periplasm. The disulfide bond to be produced in DsbA is between Cys30 and Cys33. Two disulfide bonds exist in DsbB in the resting state, Cys41-Cys44 and Cys104-Cys130; they are involved in the catalytic pathway.
Reference protein: Thiol:disulfide interchange protein DsbA, dsbA (P0AEG4) of Escherichia coli (strain K12); Disulfide bond formation protein B, dsbB (P0A6M2) of Escherichia coli (strain K12)
Reaction: ubiquinones (CHEBI:16389) + 2 L-cysteine residue (CHEBI:29950) => ubiquinol (CHEBI:17976) + L-cystine residue (CHEBI:50058)

Catalytic residues:
- Cys130 (SerNone in PDB 2hi7 chain B, CATH 1.20.1550.10): electrofuge, electrophile, nucleophile
- Cys41 (Cys41 in PDB 2hi7 chain B, CATH 1.20.1550.10): electrofuge, electrophile, nucleofuge, nucleophile
- Cys44 (Cys44 in PDB 2hi7 chain B, CATH 1.20.1550.10): electrofuge, electrophile, nucleofuge, nucleophile
- Arg48 (Arg48 in PDB 2hi7 chain B, CATH 1.20.1550.10): electrostatic stabiliser
- Cys104 (Cys104 in PDB 2hi7 chain B, CATH 1.20.1550.10): covalently attached, nucleofuge, nucleophile

Mechanism proposal 1 (rating 3 of 3): DsbB contains the Cys41-Cys44 and Cys104-Cys130 disulfide bonds in the resting state. In the DsbA-DsbB complex, DsbA causes a conformational change which separates Cys104 and Cys130. The reaction begins witgh nucleophilic attack by the DsbA Cys33 thiolate on the intermolecular Cys104-Cys30 disulfide bond leading to a Cys30-Cys33 intramolecular disulfide bond and a Cys104 thiolate. The hemi-oxidised DsbB then rearranges so that the Cys41-Cys44 disulfide bond is reduced and Cys104 and Cys130 are oxidised to form a bond. The Cys44 thiolate forms a charge transfer complex with the quinone, stabilised by Arg48, and then forms an adduct through the C2 of the quinone. The negative charge is delocalised around the O2 atom and is also stabilised by Arg48. The Cys41 thiolate then acts as a nucleophile and attacks Cys44, breaking the S-C2 bond and creating a disulfide bridge and a reduced quinone molecule.The above refers to the rapid pathway, which predominates. There is a minor pathway called the slow pathway. The two diverge after the formation of the intermolecular disulfide bond. In the slow pathway there is nucleophilic attack on the Cys41-Cys44 disulfide bond by the Cys130 thiolate, leading to a Cys41-Cys130 disulfide bond and a Cys44 thiolate. The exact mechanism by which the final disulfide bonds are generated and the quinone is reduced is unknown.
Step 1. DsbB contains the Cys41-Cys44 and Cys104-Cys130 disulfide bonds in the resting state. In the DsbA-DsbB complex, DsbA causes a conformational change which separates Cys104 and Cys130. The rapid pathway begins when Cys33 of DsbA attacks the intermolecular Cys104 (DsbB) - Cys30 (DbsA) disulfide bond. This forms the Cys30 - Cys33 disulfide product in DsbA.
Step 2. Cys130 then initiates nucleophilic attack the Cys44-Cys41 disulfide bond. This is the first step in a dithiol disulfide exchange between the active site residues.
Step 3. There is nucleophilic attack of Cys104 on the Cys130-Cys41 disulfide bond. In comparison to the original resting state of DsbB, the Cys41-Cys44 disulfide bond has been reduced by two electrons.
Step 4. Cys44 forms a charge transfer complex with ubiquinone before initiating nucleophilic attack and forming an adduct. Arg48 stabilises Cys44 and the adduct formed.
Step 5. The S-C covalent linkage in the adduct is attacked by Cys41, reforming the Cys41-Cys44 disulfide bond and resulting in a quinol. The quinol is subsequently protonated to complete the reaction.
Chemical components: bimolecular nucleophilic addition, enzyme-substrate complex formation, michael addition, overall product formed, bimolecular nucleophilic substitution, native state of enzyme regenerated, enzyme-substrate complex cleavage, overall reactant used, intermediate formation, proton transfer
References: Critical role of a thiolate-quinone charge transfer complex and its adduct form in de novo disulfide bond generation by DsbB (PMID:16384917); Structure and mechanisms of the DsbB–DsbA disulfide bond generation machine (PMID:18082634); Roles of cysteine residues of DsbB in its activity to reoxidize DsbA, the protein disulphide bond catalyst ofEscherichia coli (PMID:9140064); Crystal Structure of the DsbB-DsbA Complex Reveals a Mechanism of Disulfide Bond Generation (PMID:17110337); Dynamic nature of disulphide bond formation catalysts revealed by crystal structures of DsbB. (PMID:19214188)
